Regulon: UgtR regulon
Organism: Thermotoga sp. RQ2
Source: RegPrecise 3
Regulator type: Transcription factor
Regulation mode: repressor
Size: 8 genes in 1 operons
Method: comparative genomics reconstruction; positions are relative to the first gene's start codon
Biological process: Sugar utilization
Regulator family: RpiR
Regulator locus tag: TRQ2_1590
Regulog: UgtR - Thermotogales

Regulated operons:
Operon ugtE-ugtF-ugtG-ugtK-TM1231-TM1230-TM1229-ugtR
  Site: GTAGAAAATTTTCTAT at -59 (score 6.2)
  ugtE (TRQ2_1583): hypothetical sugar ABC transporter, solute-binding protein UgtE
  ugtF (TRQ2_1584): hypothetical sugar ABC transporter, membrane protein UgtF
  ugtG (TRQ2_1585): hypothetical sugar ABC transporter, membrane protein UgtG
  ugtK (TRQ2_1586): hypothetical sugar ABC transporter, ATP-binding protein UgtK
  TM1231 (TRQ2_1587): alpha-mannosidase-related protein, family 38
  TM1230 (TRQ2_1588): glycosyl transferase group 1
  TM1229 (TRQ2_1589): glycosyl transferase family 2
  ugtR (TRQ2_1590): predicted sugar catabolic transcriptional regulator UgtR, RpiR family
